Organism: Bacillus thuringiensis (strain Al Hakam)

Sub-pathway: dimethylallyl diphosphate from (2E)-4-hydroxy-3-methylbutenyl diphosphate
Step 1 of 1: 4-hydroxy-3-methylbut-2-enyl diphosphate reductase, gene ispH (BALH_3881), UniProt A0RIR1, EC 1.17.7.4
  isopentenyl diphosphate + 2 oxidized [2Fe-2S]-[ferredoxin] + H2O = (2E)-4-hydroxy-3-methylbut-2-enyl diphosphate + 2 reduced [2Fe-2S]-[ferredoxin] + 2 H(+) [RHEA:24488]
  dimethylallyl diphosphate + 2 oxidized [2Fe-2S]-[ferredoxin] + H2O = (2E)-4-hydroxy-3-methylbut-2-enyl diphosphate + 2 reduced [2Fe-2S]-[ferredoxin] + 2 H(+) [RHEA:24825]
  Cofactors: [4Fe-4S] cluster
  Evidence for the pathway: by sequence model

Pathway: dimethylallyl diphosphate biosynthesis (isoprenoid biosynthesis) in Bacillus thuringiensis (strain Al Hakam).
